Possible Homo sapiens genes, matched automatically to the figure's text: DGAT1, DGAT2, TG, PDK1, PDK2, FOXO1, APOB

Caption: FAs, derived from the plasma-free FA pool, from uptake of circulating lipoproteins (chylomicron remnants), and from de novo hepatic lipogenesis, are esterified via fatty acyl CoA to diacylglyceride (DAG) derivatives and subsequently into TG droplets by diacylglycerol acyl transferase 1 (DGAT1). Lipogenic enzyme expression is regulated by transcription factors including sterol regulatory element binding protein-1c (SREBP-1c) and carbohydrate response element–binding protein (ChREBP), which can be induced in the hyperinsulinemic environment. Mttp gene expression is regulated by FoxO1 as described in the study in this issue of the JCI by Kamagate et al. (). Insulin acts by binding to its receptor, and activation of the receptor tyrosine kinase, which leads to multiple tyrosine phosphorylation of IRS and subsequent activation of PI3K to produce PIP3. PIP3, in turn, activates phosphoinositide-dependent kinases (PDKs), which phosphorylate and activate Akt, leading to phosphorylation and nuclear exclusion of FoxO1. ER membrane–localized apoB and Mttp mRNAs generate corresponding proteins through translation on ribosomes into the rough ER lumen. Active MTP, in complex with protein disulfide isomerase (PDI), transfers lipids (yellow), including phospholipids, to stabilize nascent apoB during translation, thereby leading to the formation of an emulsion of apoB and lipid in pre-VLDL particles. Cytosolic TG droplets are lipolyzed by TG hydrolases (TGHs), resulting in the release of diacylglyceride and FAs, which are then esterified by DGAT2 to form TG in close association with ER membranes. Pre-VLDL particles fuse with luminal TG droplets, also formed by MTP activity, to form large VLDL particles. Insulin is believed to block VLDL assembly in a post-ER compartment at the fusion stage, possibly through a mechanism involving PI3K-generated PIP3. VLDL particles move through the secretory pathway, where additional remodeling may occur, and are eventually secreted into plasma. Failure of pre-VLDL apoB to attain a proper conformation and to successfully fuse with TG results in the shunting of defective particles (dotted arrow) to autophagolysosomes, the presumptive degradation compartment.
Paper: Overindulgence and metabolic syndrome: is FoxO1 a missing link?. Janet D. Sparks, et al. J Clin Invest. 2008 Jun 2;118(6):2012-2015. PMC2391069, F1
Pathway figure: Overindulgence and metabolic syndrome: is FoxO1 a missing link?
